A KEGG ortholog group

Functional classification
* KEGG Orthology (KO) > Not Included in Pathway or Brite > Unclassified: metabolism > Enzymes with EC numbers
* Enzymes > 1. Oxidoreductases > 1.11  Acting on a peroxide as acceptor > 1.11.1  Peroxidases > 1.11.1.14  this ortholog

This ortholog is lignin peroxidase.
KEGG ortholog K23515
Symbol: LPO
EC: 1.11.1.14

Cross-references
* GO: 0016690

References
* Walther I et al. Molecular analysis of a Phanerochaete chrysosporium lignin peroxidase gene. Gene 70:127-37 (1988) PMID:3240864
